A drug

## Properties
* Formula: C22H25N3O2
* Exact mass: 363.1947
* Mol weight: 363.45

## Efficacy
* Antihypertensive, Aldosterone synthase inhibitor

## Targets
* CYP11B2

## Pathways of the targets
* Steroid hormone biosynthesis (hsa00140)
* Aldosterone synthesis and secretion (hsa04925)

The drug described above: Baxdrostat (JAN/USAN/INN)
KEGG drug D12789

## Classification
* Target-based classification of drugs > Enzymes > Oxidoreductases (EC1) > Cytochrome P450 > CYP11B2

## Comment
* Treatment of hypertension associated with inappropriately elevated aldosterone levels

## Cross-references
* CAS: 1428652-17-8
* PubChem: 497621202
